Caption: A: The intestinal mucosal barrier is maintained by a series of lateral membrane specialisations near the apical pole of the epithelial cell. It comprises tight junctions, adhesion belts, desmosomes and gap junctions that prevent the movement of pathogens across the epithelial monolayer. Constitutive expression and activities of endothelial nitric oxide synthase (eNOS) and heme oxygenase 1 (HO-1) is important for maintaining adequate blood flow, anti-inflammatory, anti-thromobotic (-) and anti-apoptotic effects on endothelium, neutrophils, platelets, and enterocytes, respectively. HO-1 activity produces the antioxidant bilirubin to limit oxidative damage; B: The loss of mucosal integrity results in the translocation of pathogens and establishment of an inflammatory response by the following series of events. (1) Initiation of synthesis of proteases by bacteria erode tight junction complexes between epithelial cells. (2) Binding of bacterial motifs activates toll like receptors, initiating the NF-kB pathway. (3) Increased expression of pro-inflammatory cytokines, chemokines and endothelial cell surface adhesion molecules. (4) Leukocytes extravasate and increased permeability of capillaries increases fluid accumulation (5) Phagocytic cells produce myeloperoxidase which combines with peroxide to form hypochlorous acid that damages pathogen and host systems alike. (6) Peroxide produced by enterocytes in combination with ferrous iron can produce superoxide anions that damage lipids, DNA and proteins. (7) NO is produced at high concentrations that combines with peroxide to form the pro-oxidant peroxynitrite. (8) Platelets also bind to the endothelial surface to induce hemostasis. (9) Presentation of antigens by dendritic cells via major histocompatibility class 1 to cytotoxic T-cells leads to antibody presentation and destruction of infected epithelial cells.
Paper: Heme in intestinal epithelial cell turnover, differentiation, detoxification, inflammation, carcinogenesis, absorption and motility. Phillip S Oates, et al. World J Gastroenterol. 2006 Jul 21;12(27):4281-4295. PMC4087737, Figure 4
Pathway figure: The intestinal mucosal barrier is maintained by a series of lateral membrane specialisations near the apical pole of the epithelial cell
